Dihydroxy-acid dehydratase (ilvD, b3771, UniProt P05791); also called DAD

Organism: Escherichia coli K-12 MG1655
EC: 4.2.1.9
General function: Involved in metabolic process
Specific function: 2,3-dihydroxy-3-methylbutanoate = 3-methyl-2- oxobutanoate + H(2)O

Pathways
Pantothenate and CoA biosynthesis (PW000828); Secondary Metabolites: Valine and I-leucine biosynthesis from pyruvate (PW000978); Valine Biosynthesis (PW000812); isoleucine biosynthesis (PW000818)

Metabolites
(R) 2,3-Dihydroxy-3-methylvalerate; (R)-2,3-Dihydroxy-isovalerate; 2,3-Dihydroxyisovaleric acid; 2-Keto-3-methyl-valerate; 3-Methyl-2-oxovaleric acid; a-Ketoisovaleric acid; alpha-Ketoisovaleric acid; Isovaleric acid; Water

Gene Ontology
Function: carbon-oxygen lyase activity; catalytic activity; dihydroxy-acid dehydratase activity; hydro-lyase activity; lyase activity
Process: branched chain family amino acid biosynthetic process; cellular amino acid and derivative metabolic process; cellular amino acid biosynthetic process; cellular amino acid metabolic process; cellular metabolic process; metabolic process

References
PMID 9278503, PMID 7771772, PMID 3315862, PMID 1379743, PMID 8325851, PMID 16738553, PMID 3897211, PMID 3550695, PMID 16397293